# methionyl-tRNA synthetase
KEGG ortholog K01874
Symbol: MARS, metG
EC: 6.1.1.10

Reactions catalysed:
  ATP + L-Methionine + tRNA(Met) <=> AMP + Diphosphate + L-Methionyl-tRNA (R03659)
  ATP + L-Selenomethionine + tRNA(Met) <=> AMP + Diphosphate + Selenomethionyl-tRNA(Met) (R04773)

Pathways:
  Selenocompound metabolism (map00450)
  Aminoacyl-tRNA biosynthesis (map00970)
  Metabolic pathways (map01100)

Diseases:
  Charcot-Marie-Tooth disease (H00264)
  Hereditary spastic paraplegia (H00266)
  Trichothiodystrophy (H00866)
  Combined oxidative phosphorylation deficiency (H00891)
  Spastic ataxia (H01351)
  Interstitial lung and liver disease (H02124)

Functional classification:
  KEGG Orthology (KO) > Brite Hierarchies > Protein families: metabolism > Amino acid related enzymes
  KEGG Orthology (KO) > Brite Hierarchies > Protein families: genetic information processing > Transfer RNA biogenesis
  Enzymes > 6. Ligases > 6.1  Forming carbon-oxygen bonds > 6.1.1  Ligases forming aminoacyl-tRNA and related compounds > 6.1.1.10  methionine---tRNA ligase
  Amino acid related enzymes > Aminoacyl-tRNA synthetase > Class I (U)
  Transfer RNA biogenesis > Eukaryotic type > Aminoacyl-tRNA synthetases (AARSs) > Multi-aminoacyl-tRNA synthetase complex (MSC)
  Transfer RNA biogenesis > Prokaryotic type > Aminoacyl-tRNA synthetases (AARSs) > Other AARSs
  Aminoacyl-tRNA synthetases [br01613.html] > Aminoacyl-tRNA synthetases in prokaryotes and eukaryotes

Genes in model organisms:
  Homo sapiens (human): MARS1, MARS2
  Mus musculus (house mouse): Mars2, Mars1
  Drosophila melanogaster (fruit fly): MetRS, MetRS-m
  Caenorhabditis elegans (nematode): mars-1, Y105E8A.20
  Saccharomyces cerevisiae (budding yeast): MSM1, MES1
  Arabidopsis thaliana (thale cress): OVA1, AT4G13780
  Escherichia coli K-12 MG1655: metG
  Bacillus subtilis subsp. subtilis 168: metS
  Rattus norvegicus (rat): Mars2, Mars1
  Danio rerio (zebrafish): mars1, mars2
  Schizosaccharomyces pombe (fission yeast): rar1, msm1
  Oryza sativa japonica (Japanese rice): 4332018, MetRS, 4348562
  Mycobacterium tuberculosis H37Rv: metS
  Pseudomonas aeruginosa PAO1: metG
  Synechocystis sp. PCC 6803: metS

Cross-references:
  COG: COG0143
  GO: 0004825

References:
  Lage H and Dietel M. Cloning of a human cDNA encoding a protein with high homology to yeast methionyl-tRNA synthetase. Gene 178:187-9 (1996) PMID:8921912
  Park SG et al. Aminoacyl tRNA synthetases and their connections to disease. Proc Natl Acad Sci U S A 105:11043-9 (2008) doi:10.1073/pnas.0802862105
  Ling J et al. Aminoacyl-tRNA synthesis and translational quality control. Annu Rev Microbiol 63:61-78 (2009) doi:10.1146/annurev.micro.091208.073210
